Curated chemical-gene interactions, Comparative Toxicogenomics Database
Organism: Homo sapiens

Interactions in context:
- the compound inhibits the reaction [AKR1A1 protein results in decreased susceptibility to benzo(a)pyrene 7,8-dihydrodiol] (PMID 22053912)

Compound: ponalrestat (MeSH C042829)
